ISN1 (SGD:S000005681)
Organism: Saccharomyces cerevisiae S288C
Type: Gene Ontology causal activity model

Annotated activities:
- ISN1 has 5'-nucleotidase activity [direct assay: PMID 12735798]
- ISN1 acts in nicotinic acid riboside biosynthetic process [genetic interaction, mutant phenotype: PMID 19846558]
- ISN1 acts in IMP catabolic process [mutant phenotype: PMID 12735798]
- ISN1 acts in nicotinamide riboside biosynthetic process [genetic interaction, mutant phenotype: PMID 19846558]